Organism: Mus musculus
Source: UbiBrowser, known E3 ligase substrates

Substrates (3):
- Dnm1l (dynamin 1-like): PMID 22199232
- Fis1 (fission, mitochondrial 1): PMID 22199232
- Mfn1 (mitofusin 1): PMID 22199232

E3 family: RING
E3 ubiquitin ligase: Marchf5 (membrane associated ring-CH-type finger 5)
